Regulator: MIF
Type: protein
Organism: Homo sapiens
Identifier: P14174
Protein name: Macrophage migration inhibitory factor

Targets:
- MIF up-regulates CD74 by binding. PMID 12782713
- MIF up-regulates the activity of CD74 by binding. PMID 12782713
- MIF up-regulates the activity of CXCR2 by binding. PMID 17435771
- MIF up-regulates the activity of CXCR4 by binding. PMID 17435771
- MIF destabilizes SOD1 by relocalization. PMID 29371591
- MIF represses the expression of HBA1 by transcriptional regulation (indirect). PMID 16636133
- MIF represses the expression of HBB by transcriptional regulation (indirect). PMID 16636133